Reaction: D-glucuronolactone:NAD+ oxidoreductase
KEGG reaction R02957

## Equation
D-Glucuronolactone + NAD+ + 2 H2O <=> D-Glucarate + NADH + H+

## Compounds
  H2O (C00001, H2O)
  NAD+ (C00003, C21H28N7O14P2)
  NADH (C00004, C21H29N7O14P2)
  H+ (C00080, H)
  D-Glucarate (C00818, C6H10O8)
  D-Glucuronolactone (C02670, C6H8O6)

## Substrate-product pairs
  NAD+ / NADH (RC00001)
  D-Glucarate / D-Glucuronolactone (RC00816)

## Pathways
  Ascorbate and aldarate metabolism (map00053)
  Metabolic pathways (map01100)

## Enzymes
  aldehyde dehydrogenase (NAD+) (EC 1.2.1.3)

## Orthologs
  aldehyde dehydrogenase (NAD+) (ALDH, K00128): human ALDH2, ALDH1B1, ALDH3A2; budding yeast ALD5, HFD1, ALD3, ALD2, ALD4, ALD6; Arabidopsis ALDH2B7, ALDH3H1, ALDH2B4, ALDH22A1, ALDH3I1, ALDH3F1
  aldehyde dehydrogenase family 9 member A1 (ALDH9A1, K00149): human ALDH9A1
  aldehyde dehydrogenase family 7 member A1 (ALDH7A1, K14085): human ALDH7A1; Arabidopsis ALDH7B4

## Comment
  multi-step reaction

## Cross-references
  RHEA: 30886
